Dietary Fats (part 16 of 22)
Rattus norvegicus, Comparative Toxicogenomics Database, MeSH D004041

- Dietary Fats results in increased ketone body biosynthetic process, in Blood (PMID 24450870)
- [Dietary Fats results in increased ketone body biosynthetic process] which results in increased abundance of 3-Hydroxybutyric Acid, in Blood (PMID 24450870)
- [Dietary Carbohydrates co-treated with Dietary Fats] results in increased lactate dehydrogenase activity, in Plasma (PMID 22535755)
- Dietary Fats promotes the reaction [Permethrin results in increased lactate dehydrogenase activity], in Plasma (PMID 34224971)
- Dietary Fats results in increased lactate dehydrogenase activity, in Plasma (PMID 34224971)
- Permethrin promotes the reaction [Dietary Fats results in increased lactate dehydrogenase activity], in Plasma (PMID 34224971)
- Quercetin inhibits the reaction [[Dietary Carbohydrates co-treated with Dietary Fats] results in increased lactate dehydrogenase activity], in Plasma (PMID 22535755)
- [Streptozocin co-treated with Dietary Fats] results in increased lactate dehydrogenase activity, in Serum (PMID 37054934)
- [Dichlorodiphenyl Dichloroethylene co-treated with Dietary Fats] results in increased lactic acid secretion, in Plasma (PMID 28572628)
- [[Dichlorodiphenyl Dichloroethylene co-treated with Dietary Fats] results in increased lactic acid secretion] which results in increased abundance of Lactic Acid, in Plasma (PMID 28572628)
- Cadmium promotes the reaction [[Dietary Fats results in increased L-alanine:2-oxoglutarate aminotransferase activity] which results in increased activity of GPT protein], in Serum (PMID 39142430)
- [Dietary Fats co-treated with Sucrose] results in increased L-alanine:2-oxoglutarate aminotransferase activity, in Serum (PMID 39746502)
- Dietary Fats results in increased L-alanine:2-oxoglutarate aminotransferase activity, in Serum (PMID 39142430)
- [Dietary Fats results in increased L-alanine:2-oxoglutarate aminotransferase activity] which results in increased activity of GPT protein, in Serum (PMID 39142430)
- Metformin inhibits the reaction [[Dietary Fats co-treated with Sucrose] results in increased L-alanine:2-oxoglutarate aminotransferase activity], in Serum (PMID 39746502)
- oxymatrine inhibits the reaction [[Dietary Fats co-treated with Sucrose] results in increased L-alanine:2-oxoglutarate aminotransferase activity], in Serum (PMID 39746502)
- 4-(2-methylthiophenyl)-N-(1,2,3,4-tetrahydronaphthalen-1-yl)-1-piperazinehexanamide inhibits the reaction [Dietary Fats promotes the reaction [Isoproterenol results in increased L-aspartate:2-oxoglutarate aminotransferase activity]], in Serum (PMID 32329363)
- 4-(2-methylthiophenyl)-N-(1,2,3,4-tetrahydronaphthalen-1-yl)-1-piperazinehexanamide inhibits the reaction [Isoproterenol promotes the reaction [Dietary Fats results in increased L-aspartate:2-oxoglutarate aminotransferase activity]], in Serum (PMID 32329363)
- [APP protein co-treated with Dietary Fats] results in increased L-aspartate:2-oxoglutarate aminotransferase activity, in Serum (PMID 29729307)
- Atorvastatin inhibits the reaction [Dietary Fats promotes the reaction [Isoproterenol results in increased L-aspartate:2-oxoglutarate aminotransferase activity]], in Serum (PMID 32329363)
- Atorvastatin inhibits the reaction [Isoproterenol promotes the reaction [Dietary Fats results in increased L-aspartate:2-oxoglutarate aminotransferase activity]], in Serum (PMID 32329363)
- [bisphenol A co-treated with Dietary Fats] results in increased L-aspartate:2-oxoglutarate aminotransferase activity, in Blood, Serum (PMID 35945320)
- Cadmium promotes the reaction [Dietary Fats results in increased L-aspartate:2-oxoglutarate aminotransferase activity], in Serum (PMID 39142430)
- Caffeine inhibits the reaction [Dietary Fats results in increased L-aspartate:2-oxoglutarate aminotransferase activity], in Serum (PMID 29249184)
- Coconut Oil inhibits the reaction [[APP protein co-treated with Dietary Fats] results in increased L-aspartate:2-oxoglutarate aminotransferase activity], in Serum (PMID 29729307)
- Coconut Oil inhibits the reaction [Dietary Fats results in increased L-aspartate:2-oxoglutarate aminotransferase activity], in Serum (PMID 29729307)
- [Dietary Carbohydrates co-treated with Dietary Fats] results in increased L-aspartate:2-oxoglutarate aminotransferase activity, in Plasma (PMID 22535755)
- [Dietary Fats co-treated with Streptozocin] results in increased L-aspartate:2-oxoglutarate aminotransferase activity, in Serum (PMID 29614383, 31100278, 36169646)
- [Dietary Fats co-treated with Sucrose] results in increased L-aspartate:2-oxoglutarate aminotransferase activity, in Serum (PMID 39746502)
- Dietary Fats promotes the reaction [Isoproterenol results in increased L-aspartate:2-oxoglutarate aminotransferase activity], in Serum (PMID 32329363)
- Dietary Fats promotes the reaction [Permethrin results in increased L-aspartate:2-oxoglutarate aminotransferase activity], in Plasma (PMID 34224971)
- Dietary Fats results in increased L-aspartate:2-oxoglutarate aminotransferase activity, in Serum (PMID 29249184, 29729307, 32329363)
- Dietary Fats results in increased L-aspartate:2-oxoglutarate aminotransferase activity, in Plasma (PMID 34224971)
- Ficusin inhibits the reaction [[Streptozocin co-treated with Dietary Fats] results in increased L-aspartate:2-oxoglutarate aminotransferase activity], in Liver (PMID 27350165)
- Fungal Polysaccharides inhibits the reaction [[Dietary Fats co-treated with Streptozocin] results in increased L-aspartate:2-oxoglutarate aminotransferase activity], in Serum (PMID 31100278)
- Isoproterenol promotes the reaction [Dietary Fats results in increased L-aspartate:2-oxoglutarate aminotransferase activity], in Serum (PMID 32329363)
- Metformin inhibits the reaction [[Dietary Fats co-treated with Streptozocin] results in increased L-aspartate:2-oxoglutarate aminotransferase activity], in Serum (PMID 29614383)
- Metformin inhibits the reaction [[Dietary Fats co-treated with Sucrose] results in increased L-aspartate:2-oxoglutarate aminotransferase activity], in Serum (PMID 39746502)
- nerolidol inhibits the reaction [[Dietary Fats co-treated with Streptozocin] results in increased L-aspartate:2-oxoglutarate aminotransferase activity], in Serum (PMID 36169646)
- Permethrin promotes the reaction [Dietary Fats results in increased L-aspartate:2-oxoglutarate aminotransferase activity], in Plasma (PMID 34224971)
- Pioglitazone inhibits the reaction [[Streptozocin co-treated with Dietary Fats] results in increased L-aspartate:2-oxoglutarate aminotransferase activity], in Liver (PMID 27350165)
- Plant Extracts inhibits the reaction [[Dietary Fats co-treated with Streptozocin] results in increased L-aspartate:2-oxoglutarate aminotransferase activity], in Serum (PMID 29614383)
- SB 269970 inhibits the reaction [4-(2-methylthiophenyl)-N-(1,2,3,4-tetrahydronaphthalen-1-yl)-1-piperazinehexanamide inhibits the reaction [Dietary Fats promotes the reaction [Isoproterenol results in increased L-aspartate:2-oxoglutarate aminotransferase activity]]], in Serum (PMID 32329363)
- SB 269970 inhibits the reaction [4-(2-methylthiophenyl)-N-(1,2,3,4-tetrahydronaphthalen-1-yl)-1-piperazinehexanamide inhibits the reaction [Isoproterenol promotes the reaction [Dietary Fats results in increased L-aspartate:2-oxoglutarate aminotransferase activity]]], in Serum (PMID 32329363)
- [Streptozocin co-treated with Dietary Fats] results in increased L-aspartate:2-oxoglutarate aminotransferase activity, in Liver (PMID 27350165)
- [Streptozocin co-treated with Dietary Fats] results in increased L-aspartate:2-oxoglutarate aminotransferase activity, in Serum (PMID 37054934)
- APP protein promotes the reaction [Dietary Fats results in decreased learning] (PMID 29729307)
- Coconut Oil inhibits the reaction [APP protein promotes the reaction [Dietary Fats results in decreased learning]] (PMID 29729307)
- Coconut Oil inhibits the reaction [Dietary Fats promotes the reaction [APP protein results in decreased learning]] (PMID 29729307)
- Coconut Oil inhibits the reaction [Dietary Fats results in decreased learning] (PMID 29729307)
- Dietary Fats affects learning (PMID 37244597)
- Dietary Fats promotes the reaction [APP protein results in decreased learning] (PMID 29729307)
- Dietary Fats promotes the reaction [Sevoflurane affects learning] (PMID 35174938)
- Dietary Fats results in decreased learning (PMID 29729307)
- [Lead co-treated with Dietary Fats] affects learning (PMID 37244597)
- Atorvastatin inhibits the reaction [[Dietary Fats co-treated with Isoproterenol] results in increased leukocyte migration involved in inflammatory response], in Heart (PMID 32329363)
- bisphenol A diglycidyl ether inhibits the reaction [caryophyllene inhibits the reaction [[Dietary Fats co-treated with Fructose] results in increased leukocyte migration involved in inflammatory response]], in Aorta (PMID 30343038)
- caryophyllene inhibits the reaction [[Dietary Fats co-treated with Fructose] results in increased leukocyte migration involved in inflammatory response], in Aorta (PMID 30343038)
- chebulagic acid inhibits the reaction [[Dietary Fats co-treated with Streptozocin] results in increased leukocyte migration involved in inflammatory response], in Liver (PMID 34470562)
- dapagliflozin inhibits the reaction [[Dietary Fats co-treated with Streptozocin] results in increased leukocyte migration involved in inflammatory response], in Heart (PMID 34391751)
- [Dietary Carbohydrates co-treated with Dietary Fats] results in increased leukocyte migration involved in inflammatory response, in Heart Ventricles (PMID 22535755)
- [Dietary Carbohydrates co-treated with Dietary Fats] results in increased leukocyte migration involved in inflammatory response, in Liver (PMID 22535755)
- [Dietary Fats co-treated with estradiol 3-benzoate] results in increased leukocyte migration involved in inflammatory response, in Prostate (PMID 39368565)
- [Dietary Fats co-treated with Fructose] results in increased leukocyte migration involved in inflammatory response, in Aorta (PMID 30343038)
- [Dietary Fats co-treated with Isoproterenol] results in increased leukocyte migration involved in inflammatory response, in Heart (PMID 32329363)
- [Dietary Fats co-treated with Streptozocin] affects the reaction [Ovalbumin results in increased leukocyte migration involved in inflammatory response], in Lung (PMID 36547818)
- [Dietary Fats co-treated with Streptozocin] results in increased leukocyte migration involved in inflammatory response, in Heart (PMID 34391751)
- [Dietary Fats co-treated with Streptozocin] results in increased leukocyte migration involved in inflammatory response, in Liver (PMID 34470562)
- [Dietary Fats co-treated with Sucrose] results in increased leukocyte migration involved in inflammatory response, in Liver (PMID 39746502)
- Dietary Fats promotes the reaction [Permethrin results in increased leukocyte migration involved in inflammatory response], in Heart (PMID 34224971)
- Dietary Fats results in increased leukocyte migration involved in inflammatory response, in Liver (PMID 29653100)
- Dietary Fats results in increased leukocyte migration involved in inflammatory response, in Heart (PMID 32329363, 34224971)
- Dietary Fats results in increased leukocyte migration involved in inflammatory response, in Kidney (PMID 39828067)
- hesperetin inhibits the reaction [[Streptozocin co-treated with Dietary Fats] affects leukocyte migration involved in inflammatory response], in Kidney (PMID 34922902)
- iodopravadoline inhibits the reaction [caryophyllene inhibits the reaction [[Dietary Fats co-treated with Fructose] results in increased leukocyte migration involved in inflammatory response]], in Aorta (PMID 30343038)
- Metformin affects the reaction [[Dietary Fats co-treated with Streptozocin] affects the reaction [Ovalbumin results in increased leukocyte migration involved in inflammatory response]], in Lung (PMID 36547818)
- Metformin inhibits the reaction [[Dietary Fats co-treated with Sucrose] results in increased leukocyte migration involved in inflammatory response], in Liver (PMID 39746502)
- oxymatrine inhibits the reaction [[Dietary Fats co-treated with Sucrose] results in increased leukocyte migration involved in inflammatory response], in Liver (PMID 39746502)
- Permethrin promotes the reaction [Dietary Fats results in increased leukocyte migration involved in inflammatory response], in Heart (PMID 34224971)
- Pioglitazone inhibits the reaction [[Dietary Fats co-treated with Fructose] results in increased leukocyte migration involved in inflammatory response], in Aorta (PMID 30343038)
- Plant Extracts inhibits the reaction [[Streptozocin co-treated with Dietary Fats] affects leukocyte migration involved in inflammatory response], in Kidney (PMID 34922902)
- Quercetin inhibits the reaction [[Dietary Carbohydrates co-treated with Dietary Fats] results in increased leukocyte migration involved in inflammatory response], in Heart Ventricles (PMID 22535755)
- Quercetin inhibits the reaction [[Streptozocin co-treated with Dietary Fats] affects leukocyte migration involved in inflammatory response], in Kidney (PMID 34922902)
- [Streptozocin co-treated with Dietary Fats] affects leukocyte migration involved in inflammatory response, in Kidney (PMID 34922902)
- Dietary Fats results in increased lipid biosynthetic process (PMID 26190035)
- [Ethanol co-treated with Dietary Fats] affects lipid biosynthetic process, in Liver (PMID 24275070)
- 6-chloro-2,3,4,9-tetrahydro-1H-carbazole-1-carboxamide inhibits the reaction [[Dietary Fats affects lipid catabolic process] which results in increased abundance of Malondialdehyde], in Kidney (PMID 31981641)
- 7,3'-dihydroxy-4'-methoxyisoflavone inhibits the reaction [[[Dietary Fats co-treated with Streptozocin] results in increased lipid catabolic process] which results in increased abundance of Malondialdehyde], in Kidney (PMID 31726037)
- allyl isothiocyanate inhibits the reaction [Dietary Fats results in increased lipid catabolic process], in Serum (PMID 30927557)
- allyl isothiocyanate inhibits the reaction [Dietary Fats results in increased lipid catabolic process], in Liver (PMID 30927557)
- allyl isothiocyanate inhibits the reaction [Streptozocin promotes the reaction [Dietary Fats results in increased lipid catabolic process]], in Serum (PMID 30927557)
- allyl isothiocyanate inhibits the reaction [Streptozocin promotes the reaction [Dietary Fats results in increased lipid catabolic process]], in Liver (PMID 30927557)
- argan oil inhibits the reaction [[Dietary Fats affects lipid catabolic process] which results in increased abundance of Thiobarbituric Acid Reactive Substances], in Plasma (PMID 25694362)
- [Atorvastatin co-treated with dapagliflozin] inhibits the reaction [[[Fructose co-treated with Dietary Fats] affects lipid catabolic process] which results in increased abundance of 4-hydroxy-2-nonenal], in Kidney (PMID 32259528)
- [Atorvastatin co-treated with dapagliflozin] inhibits the reaction [[[Fructose co-treated with Dietary Fats] affects lipid catabolic process] which results in increased abundance of Malondialdehyde], in Kidney (PMID 32259528)
- Atorvastatin inhibits the reaction [[Dietary Fats affects lipid catabolic process] which results in increased abundance of Malondialdehyde], in Liver (PMID 32048413)
- Atorvastatin inhibits the reaction [[[Fructose co-treated with Dietary Fats] affects lipid catabolic process] which results in increased abundance of Malondialdehyde], in Kidney (PMID 32259528)
- Caffeine inhibits the reaction [[Dietary Fats affects lipid catabolic process] which results in increased abundance of Malondialdehyde], in Liver (PMID 29249184)
- caryophyllene inhibits the reaction [[Dietary Fats co-treated with Fructose] results in increased lipid catabolic process], in Aorta (PMID 30343038)
- dapagliflozin inhibits the reaction [Dietary Fats results in increased lipid catabolic process], in Serum (PMID 28807765)
- dapagliflozin inhibits the reaction [Dietary Fats results in increased lipid catabolic process], in Brain (PMID 28807765)
- dapagliflozin inhibits the reaction [[[Fructose co-treated with Dietary Fats] affects lipid catabolic process] which results in increased abundance of 4-hydroxy-2-nonenal], in Kidney (PMID 32259528)
- dapagliflozin inhibits the reaction [[[Fructose co-treated with Dietary Fats] affects lipid catabolic process] which results in increased abundance of Malondialdehyde], in Kidney (PMID 32259528)
- dapagliflozin promotes the reaction [Vildagliptin inhibits the reaction [Dietary Fats results in increased lipid catabolic process]], in Brain (PMID 28807765)
- Diazinon promotes the reaction [Dietary Fats results in increased lipid catabolic process], in Plasma (PMID 30359674)
- Dietary Fats affects lipid catabolic process, in Kidney (PMID 31981641)
- Dietary Fats affects lipid catabolic process, in Liver (PMID 29249184, 32048413)
- Dietary Fats affects lipid catabolic process, in Plasma (PMID 25694362)
- [Dietary Fats affects lipid catabolic process] which results in increased abundance of Malondialdehyde, in Kidney (PMID 31981641)
- [Dietary Fats affects lipid catabolic process] which results in increased abundance of Malondialdehyde, in Liver (PMID 29249184, 32048413)
- [Dietary Fats affects lipid catabolic process] which results in increased abundance of Thiobarbituric Acid Reactive Substances, in Plasma (PMID 25694362)
- [Dietary Fats co-treated with bisphenol A] results in increased lipid catabolic process, in Liver (PMID 25112833)
- [Dietary Fats co-treated with Cholesterol, Dietary] results in increased lipid catabolic process, in Cerebral Cortex (PMID 28734741)
- [Dietary Fats co-treated with Dibutyl Phthalate] affects lipid catabolic process, in Liver (PMID 33508418)
- [[Dietary Fats co-treated with Dibutyl Phthalate] affects lipid catabolic process] which results in increased abundance of Malondialdehyde, in Liver (PMID 33508418)
- [Dietary Fats co-treated with Fructose] results in increased lipid catabolic process, in Kidney (PMID 26327248)
- [Dietary Fats co-treated with Fructose] results in increased lipid catabolic process, in Liver (PMID 26327248)
- [Dietary Fats co-treated with Fructose] results in increased lipid catabolic process, in Aorta (PMID 30343038)
- [Dietary Fats co-treated with Streptozocin] affects lipid catabolic process, in Ganglia, Spinal (PMID 35702883)
- [[Dietary Fats co-treated with Streptozocin] affects lipid catabolic process] which results in increased abundance of Malondialdehyde, in Ganglia, Spinal (PMID 35702883)
- [Dietary Fats co-treated with Streptozocin co-treated with Plant Extracts] affects lipid catabolic process, in Liver (PMID 21439094)
- [Dietary Fats co-treated with Streptozocin co-treated with Quercetin] affects lipid catabolic process, in Liver (PMID 21439094)
- [Dietary Fats co-treated with Streptozocin] results in increased lipid catabolic process, in Liver (PMID 31100278)
- [Dietary Fats co-treated with Streptozocin] results in increased lipid catabolic process, in Heart (PMID 27488359)
- [Dietary Fats co-treated with Streptozocin] results in increased lipid catabolic process, in Kidney (PMID 31726037)
- [[Dietary Fats co-treated with Streptozocin] results in increased lipid catabolic process] which results in increased abundance of Malondialdehyde, in Kidney (PMID 31726037)
- Dietary Fats results in increased lipid catabolic process, in Plasma (PMID 30359674)
- Dietary Fats results in increased lipid catabolic process, in Kidney (PMID 25025298)
- Dietary Fats results in increased lipid catabolic process, in Liver (PMID 30927557)
- Dietary Fats results in increased lipid catabolic process, in Serum (PMID 28807765, 30031400, 30927557)
- Dietary Fats results in increased lipid catabolic process, in Brain (PMID 28807765)
- Donepezil inhibits the reaction [[Dietary Fats co-treated with Cholesterol, Dietary] results in increased lipid catabolic process], in Cerebral Cortex (PMID 28734741)
- [Fructose co-treated with Dietary Fats] affects lipid catabolic process, in Kidney (PMID 32259528)
- [[Fructose co-treated with Dietary Fats] affects lipid catabolic process] which results in increased abundance of 4-hydroxy-2-nonenal, in Kidney (PMID 32259528)
- [[Fructose co-treated with Dietary Fats] affects lipid catabolic process] which results in increased abundance of Malondialdehyde, in Kidney (PMID 32259528)
- Fungal Polysaccharides inhibits the reaction [[Dietary Fats co-treated with Streptozocin] results in increased lipid catabolic process], in Serum (PMID 31100278)
- Gallic Acid inhibits the reaction [[Streptozocin co-treated with Dietary Fats] results in increased lipid catabolic process], in Kidney (PMID 26341651)
- [[gluconic acid results in increased abundance of Magnesium] co-treated with [Sodium Selenite results in increased abundance of Selenium]] inhibits the reaction [Dietary Fats results in increased lipid catabolic process], in Serum (PMID 30031400)
- iodopravadoline inhibits the reaction [caryophyllene inhibits the reaction [[Dietary Fats co-treated with Fructose] results in increased lipid catabolic process]], in Aorta (PMID 30343038)
- Pioglitazone inhibits the reaction [[Dietary Fats co-treated with Fructose] results in increased lipid catabolic process], in Aorta (PMID 30343038)
- Probucol inhibits the reaction [[Dietary Fats co-treated with Cholesterol, Dietary] results in increased lipid catabolic process], in Cerebral Cortex (PMID 28734741)
- repaglinide analog inhibits the reaction [[[Dietary Fats co-treated with Streptozocin] affects lipid catabolic process] which results in increased abundance of Malondialdehyde], in Ganglia, Spinal (PMID 35702883)
- repaglinide inhibits the reaction [[[Dietary Fats co-treated with Streptozocin] affects lipid catabolic process] which results in increased abundance of Malondialdehyde], in Ganglia, Spinal (PMID 35702883)
- Resveratrol inhibits the reaction [Dietary Fats results in increased lipid catabolic process], in Serum (PMID 25025298)
- Rosiglitazone inhibits the reaction [[[Streptozocin co-treated with Dietary Fats] affects lipid catabolic process] which results in increased abundance of Malondialdehyde], in Kidney (PMID 29441829)
- [Streptozocin co-treated with Dietary Fats] affects lipid catabolic process, in Kidney (PMID 29441829)
- [[Streptozocin co-treated with Dietary Fats] affects lipid catabolic process] which results in increased abundance of Malondialdehyde, in Kidney (PMID 29441829)
- [Streptozocin co-treated with Dietary Fats] results in increased lipid catabolic process, in Kidney (PMID 26341651)
- Streptozocin promotes the reaction [Dietary Fats results in increased lipid catabolic process], in Serum (PMID 30927557)
- Streptozocin promotes the reaction [Dietary Fats results in increased lipid catabolic process], in Liver (PMID 30927557)
- thymoquinone inhibits the reaction [[Dietary Fats co-treated with Cholesterol, Dietary] results in increased lipid catabolic process], in Cerebral Cortex (PMID 28734741)
- Triolein inhibits the reaction [[Dietary Fats co-treated with Cholesterol, Dietary] results in increased lipid catabolic process], in Cerebral Cortex (PMID 28734741)
- Vildagliptin inhibits the reaction [Dietary Fats results in increased lipid catabolic process], in Serum (PMID 28807765)
- Vildagliptin inhibits the reaction [Dietary Fats results in increased lipid catabolic process], in Brain (PMID 28807765)
- Vildagliptin promotes the reaction [dapagliflozin inhibits the reaction [Dietary Fats results in increased lipid catabolic process]], in Brain (PMID 28807765)
- Warfarin inhibits the reaction [[Dietary Fats co-treated with Streptozocin] results in increased lipid catabolic process], in Heart (PMID 27488359)
- 7,3'-dihydroxy-4'-methoxyisoflavone inhibits the reaction [[Dietary Fats co-treated with Streptozocin] results in increased lipid droplet formation], in Kidney Tubules, Proximal, Epithelial Cells (PMID 31726037)
- Atorvastatin inhibits the reaction [Dietary Fats results in increased lipid droplet formation], in Adipose Tissue, White (PMID 39577827)
- Biological Products inhibits the reaction [[Dietary Fats co-treated with Sucrose] results in increased lipid droplet formation], in Liver (PMID 31175915)
- bisphenol A promotes the reaction [Dietary Fats results in increased lipid droplet formation], in Liver (PMID 36466761)
- Cadmium promotes the reaction [Dietary Fats results in increased lipid droplet formation], in Liver (PMID 39142430)
- Cholecalciferol inhibits the reaction [Dietary Fats results in increased lipid droplet formation], in Liver (PMID 29653100)
- crocin inhibits the reaction [[Streptozocin co-treated with Dietary Fats] results in increased lipid droplet formation], in Hepatocytes (PMID 33021114)
- crocin promotes the reaction [Quercetin inhibits the reaction [[Streptozocin co-treated with Dietary Fats] results in increased lipid droplet formation]], in Hepatocytes (PMID 33021114)
- Dibutyl Phthalate promotes the reaction [Dietary Fats results in increased lipid droplet formation], in Liver (PMID 33508418)
- [Dietary Fats co-treated with Dust] affects lipid droplet formation, in Liver, Hepatocytes (PMID 34745924)
- [Dietary Fats co-treated with Fructose] results in increased lipid droplet formation, in Liver, Hepatocytes (PMID 32547146)
- [Dietary Fats co-treated with Streptozocin] results in increased lipid droplet formation, in Kidney Tubules, Proximal, Epithelial Cells (PMID 31726037)
- [Dietary Fats co-treated with Streptozocin] results in increased lipid droplet formation, in Liver (PMID 35786680)
- [Dietary Fats co-treated with Sucrose] results in increased lipid droplet formation, in Liver (PMID 31175915, 39746502)
- Dietary Fats promotes the reaction [Permethrin results in increased lipid droplet formation], in Aorta (PMID 34224971)
- Dietary Fats results in increased lipid droplet formation, in Liver (PMID 29653100, 30031400, 32833043)
- Dietary Fats results in increased lipid droplet formation, in Liver, Hepatocytes (PMID 30575243)
- Dietary Fats results in increased lipid droplet formation, in Kidney Tubules, Proximal, Epithelium (PMID 30575243)
- Dietary Fats results in increased lipid droplet formation, in Aorta (PMID 34224971)
- Dietary Fats results in increased lipid droplet formation, in Adipose Tissue, White (PMID 39577827)
- Diosgenin inhibits the reaction [Dietary Fats results in increased lipid droplet formation], in Liver (PMID 39536891)
- epigallocatechin gallate analog inhibits the reaction [Dietary Fats results in increased lipid droplet formation], in Adipose Tissue, White (PMID 39577827)
- Gallic Acid affects the reaction [[Dietary Fats co-treated with Dust] affects lipid droplet formation], in Liver, Hepatocytes (PMID 34745924)
- [[gluconic acid results in increased abundance of Magnesium] co-treated with [Sodium Selenite results in increased abundance of Selenium]] inhibits the reaction [Dietary Fats results in increased lipid droplet formation], in Liver (PMID 30031400)
- icariin inhibits the reaction [Dietary Fats results in increased lipid droplet formation], in Liver (PMID 37888945)
- kukoamine B inhibits the reaction [[Dietary Fats co-treated with Fructose] results in increased lipid droplet formation], in Liver, Hepatocytes (PMID 32547146)
- Metformin inhibits the reaction [[Dietary Fats co-treated with Sucrose] results in increased lipid droplet formation], in Liver (PMID 39746502)
- Metformin inhibits the reaction [[Streptozocin co-treated with Dietary Fats] results in increased lipid droplet formation], in Hepatocytes (PMID 33021114)
- oligochitosan analog inhibits the reaction [Dietary Fats results in increased lipid droplet formation], in Adipose Tissue, White (PMID 39577827)
- oligochitosan inhibits the reaction [Dietary Fats results in increased lipid droplet formation], in Adipose Tissue, White (PMID 39577827)
- oxymatrine inhibits the reaction [[Dietary Fats co-treated with Sucrose] results in increased lipid droplet formation], in Liver (PMID 39746502)
- Permethrin promotes the reaction [Dietary Fats results in increased lipid droplet formation], in Aorta (PMID 34224971)
- Quercetin inhibits the reaction [[Streptozocin co-treated with Dietary Fats] results in increased lipid droplet formation], in Hepatocytes (PMID 33021114)
- Quercetin promotes the reaction [crocin inhibits the reaction [[Streptozocin co-treated with Dietary Fats] results in increased lipid droplet formation]], in Hepatocytes (PMID 33021114)
- Silymarin inhibits the reaction [[Dietary Fats co-treated with Sucrose] results in increased lipid droplet formation], in Liver (PMID 31175915)
- Simvastatin inhibits the reaction [Dietary Fats results in increased lipid droplet formation], in Liver (PMID 39536891)
- [Streptozocin co-treated with Dietary Fats] results in increased lipid droplet formation, in Hepatocytes (PMID 33021114)
- Atorvastatin inhibits the reaction [Dietary Fats results in decreased lipid homeostasis], in Plasma (PMID 26616219)
- Atorvastatin inhibits the reaction [[Dietary Fats results in decreased lipid homeostasis] which results in increased abundance of Cholesterol, LDL], in Plasma (PMID 26616219)
- Dietary Fats results in decreased lipid homeostasis, in Plasma (PMID 26616219)
- Dietary Fats results in decreased lipid homeostasis, in Blood (PMID 24450870)
- [Dietary Fats results in decreased lipid homeostasis] which results in decreased abundance of Cholesterol, HDL, in Plasma (PMID 26616219)
- [Dietary Fats results in decreased lipid homeostasis] which results in increased abundance of Cholesterol, LDL, in Plasma (PMID 26616219)
- [Dietary Fats results in decreased lipid homeostasis] which results in increased abundance of Fatty Acids, Nonesterified, in Blood (PMID 24450870)
- [Dietary Fats results in decreased lipid homeostasis] which results in increased abundance of Triglycerides, in Blood (PMID 24450870)
